cloflucarban
Homo sapiens, Comparative Toxicogenomics Database, MeSH C005055

Cloflucarban results in increased expression of mRNA:
- CYP1A1, CYP1A2 (PMID 21784029)

Cloflucarban results in increased expression of protein:
- CYP1A1, CYP1A2 (PMID 21784029)
